2-hydroxy-6-oxo-6-(2,4-dihydroxyphenyl)-hexa-2,4-dienoate (cpd47503) in ModelSEED biochemistry

formula C12H9O6, charge -1, mass 249.199; SMILES O=C([O-])/C(O)=C/C=C/C(=O)c1ccc(O)cc1O; InChIKey WSENCOAHZQRCSS-BNHHILBFSA-M

MetaCyc CPD-25909

Formed in:
- O2 + 2,2',3,4'-tetrahydroxybiphenyl => H+ + 2-hydroxy-6-oxo-6-(2,4-dihydroxyphenyl)-hexa-2,4-dienoate (rxn60132)
Consumed in:
- H2O + 2-hydroxy-6-oxo-6-(2,4-dihydroxyphenyl)-hexa-2,4-dienoate => H+ + (2Z)-2-hydroxypenta-2,4-dienoate + 2,4-dihydroxybenzoate (rxn57181)